References for The Cytokine Expression and Secretion Mediator and V-type ATPase regulator, TMEM9 (TMEM9) Family (TC 8.A.123)

Jung, Y.S., S. Jun, M.J. Kim, S.H. Lee, H.N. Suh, E.M. Lien, H.Y. Jung, S. Lee, J. Zhang, J.I. Yang, H. Ji, J.Y. Wu, W. Wang, R.K. Miller, J. Chen, P.D. McCrea, S. Kopetz, and J.I. Park. (2018). TMEM9 promotes intestinal tumorigenesis through vacuolar-ATPase-activated Wnt/β-catenin signalling. Nat. Cell Biol. 20: 1421-1433.
Jung, Y.S., S.A. Stratton, S.H. Lee, M.J. Kim, S. Jun, J. Zhang, B. Zheng, C.L. Cervantes, J.H. Cha, M.C. Barton, and J.I. Park. (2021). TMEM9-v-ATPase Activates Wnt/β-Catenin Signaling Via APC Lysosomal Degradation for Liver Regeneration and Tumorigenesis. Hepatology 73: 776-794.
Wei, W., F. Jiang, X.C. Liu, and Q. Su. (2018). TMEM9 mediates IL-6 and IL-1β secretion and is modulated by the Wnt pathway. Int Immunopharmacol 63: 253-260.